Pathway: lipoprotein biosynthesis (diacylglyceryl transfer)
Organism: Streptococcus pneumoniae (strain ATCC 700669 / Spain 23F-1)

Class: Protein modification

Member: Phosphatidylglycerol--prolipoprotein diacylglyceryl transferase, gene lgt (SPN23F13770), UniProt B8ZKX1, EC 2.5.1.145
  L-cysteinyl-[prolipoprotein] + a 1,2-diacyl-sn-glycero-3-phospho-(1'-sn-glycerol) = an S-1,2-diacyl-sn-glyceryl-L-cysteinyl-[prolipoprotein] + sn-glycerol 1-phosphate + H(+) [RHEA:56712]
  Location: Cell membrane; Multi-pass membrane protein
  Evidence for the pathway: by sequence model
